Pathway figure: RIPK3-CaMKII-mPTP signaling pathway
Paper: Role of RIPK3-CaMKII-mPTP signaling pathway-mediated necroptosis in cardiovascular diseases (Review). Sheng Chen, et al. Int J Mol Med. 2023 Oct;52(4). PMC10495754, F1
Automatic matches of the figure's words to Homo sapiens gene names (unchecked): TRADD, TRAF2, RIPK2, RIPK1, GLUD1, GLUL, PYGL, RIPK3, FADD, MCU, RYR2, MLKL

Caption: Overview of the RIPK3-CaMKII-mPTP signaling pathway. When TNF-α binds to TNFR1, TNFR1 recruits the adaptor protein TRADD, which recruits other proteins to form complex I. When RIPK1 is deubiquitinated and activated, RIPK1 assembles a cytoplasmic signaling complex that includes RIPK3, FADD, caspase8 and TRADD. Under conditions of impaired caspase8 activity, RIPK1 self-phosphorylation promotes the phosphorylation and activation of RIPK3, thereby mediating the phosphorylation and activation of MLKL, which is subsequently oligomerized and transported to the plasma membrane, ultimately leading to the occurrence of necroptosis. In addition, p-RIPK3 can also activate CaMKII. When CaMKII is activated, it causes ER stress, which then leads to Ca2+ leakage. Excess Ca2+ in the cytoplasm enters the mitochondria via the MCU, leading to mitochondrial Ca2+ overload, promoting the opening of mPTP, which leads to the loss of ΔΨm and reduced ATP synthesis, and ultimately leads to necroptosis. RIPK3, receptor interaction protein kinase 3; CaMKII, calcium/calmodulin-dependent protein kinase II; MLKL, mixed lineage kinase domain-like protein; mPTP, mitochondrial permeability transition pore; TNFR1, tumor necrosis factor receptor 1; RIPK1, receptor interaction protein kinase 1; TRADD, DD-containing adaptor protein TNFR1-associated death domain protein; TRAF2/5, TNF receptor-associated factors 2 and 5; cIAP1/2, cellular inhibitor of apoptosis proteins 1 and 2; FADD, FAS-associated death domain protein; P, phosphorylated; ROS, reactive oxygen species; PYGL, glycogen phosphorylase; GLUL, glutamate-ammonia ligase; GLUD1, glutamate dehydrogenase 1; ox-, oxidized; RyR2, ryanodine receptor 2; ER, endoplasmic reticulum; MCU, mitochondrial Ca2+ uniporter; ΔΨm, mitochondrial inner membrane potential
